Pathway figure: Major checkpoint inhibition pathway in GBM cancer cells
Paper: Treatment Progress of Immune Checkpoint Blockade Therapy for Glioblastoma. Na Zhang, et al. Front Immunol. 2020;11:592612. PMC7734213, F1

Caption: Major checkpoint inhibition pathway in GBM cancer cells. MHC II, major histocompatibility complex II; TAA, tumor associated antigen; TCR, T cell receptor; MHCI, major histocompatibility complex I; PD-1, programmed cell death protein 1; PD-L1, programmed cell death ligand protein 1; TIM-3, T cell immunoglobulin mucin molecule 3; KIRs, killer immunoglobulin-like receptors.
